Organism: Synechococcus elongatus (strain ATCC 33912 / PCC 7942 / FACHB-805) (Anacystis nidulans R2)

Sub-pathway: L-histidine from 5-phospho-alpha-D-ribose 1-diphosphate
Step 1 of 9: ATP phosphoribosyltransferase, gene hisG (Synpcc7942_0783), UniProt Q31Q54, EC 2.4.2.17
  1-(5-phospho-beta-D-ribosyl)-ATP + diphosphate = 5-phospho-alpha-D-ribose 1-diphosphate + ATP [RHEA:18473]
  Location: Cytoplasm
  Function: Catalyzes the condensation of ATP and 5-phosphoribose 1-diphosphate to form N'-(5'-phosphoribosyl)-ATP (PR-ATP). Has a crucial role in the pathway because the rate of histidine biosynthesis seems to be controlled primarily by regulation of HisG enzymatic activity.
  Evidence for the pathway: by sequence model
Step 1 of 9: ATP phosphoribosyltransferase regulatory subunit, gene hisZ (Synpcc7942_0813), UniProt Q55267
  Location: Cytoplasm
  Function: Required for the first step of histidine biosynthesis. May allow the feedback regulation of ATP phosphoribosyltransferase activity by histidine (By similarity).
Step 4 of 9: 1-(5-phosphoribosyl)-5-[(5-phosphoribosylamino)methylideneamino] imidazole-4-carboxamide isomerase, gene hisA (Synpcc7942_1829), UniProt Q8GJM0, EC 5.3.1.16
  1-(5-phospho-beta-D-ribosyl)-5-[(5-phospho-beta-D-ribosylamino)methylideneamino]imidazole-4-carboxamide = 5-[(5-phospho-1-deoxy-D-ribulos-1-ylimino)methylamino]-1-(5-phospho-beta-D-ribosyl)imidazole-4-carboxamide [RHEA:15469]
  Location: Cytoplasm
  Evidence for the pathway: by sequence model
Step 5 of 9: Imidazole glycerol phosphate synthase subunit HisH, gene hisH (Synpcc7942_1481), UniProt Q31N58, EC 4.3.2.10, 3.5.1.2
  5-[(5-phospho-1-deoxy-D-ribulos-1-ylimino)methylamino]-1-(5-phospho-beta-D-ribosyl)imidazole-4-carboxamide + L-glutamine = D-erythro-1-(imidazol-4-yl)glycerol 3-phosphate + 5-amino-1-(5-phospho-beta-D-ribosyl)imidazole-4-carboxamide + L-glutamate + H(+) [RHEA:24793]
  L-glutamine + H2O = L-glutamate + NH4(+) [RHEA:15889]
  Location: Cytoplasm
  Function: IGPS catalyzes the conversion of PRFAR and glutamine to IGP, AICAR and glutamate. The HisH subunit catalyzes the hydrolysis of glutamine to glutamate and ammonia as part of the synthesis of IGP and AICAR. The resulting ammonia molecule is channeled to the active site of HisF.
  Evidence for the pathway: by sequence model
Step 6 of 9: Imidazoleglycerol-phosphate dehydratase, gene hisB (Synpcc7942_0125), UniProt Q31S12, EC 4.2.1.19
  D-erythro-1-(imidazol-4-yl)glycerol 3-phosphate = 3-(imidazol-4-yl)-2-oxopropyl phosphate + H2O [RHEA:11040]
  Location: Cytoplasm
  Evidence for the pathway: by sequence model
Step 7 of 9: Histidinol-phosphate aminotransferase, gene hisC (Synpcc7942_1030), UniProt Q31PF9, EC 2.6.1.9
  L-histidinol phosphate + 2-oxoglutarate = 3-(imidazol-4-yl)-2-oxopropyl phosphate + L-glutamate [RHEA:23744]
  Cofactors: pyridoxal 5'-phosphate
  Evidence for the pathway: by sequence model

Pathway: L-histidine biosynthesis (amino-acid biosynthesis) in Synechococcus elongatus (strain ATCC 33912 / PCC 7942 / FACHB-805) (Anacystis nidulans R2).
